PPP3CB
Organism: Homo sapiens
Modification: phosphorylation
Protein name: Serine/threonine-protein phosphatase 2B catalytic subunit beta isoform

Substrates and sites (the sources may list a subunit or partner of the modifying enzyme):
BAD: Ser75 [SIGNOR; PMID 10195903]; Ser99 [SIGNOR; PMID 10195903]
DNM1L: Ser637 [SIGNOR; PMID 18838687]
DNM2: Ser764 [SIGNOR; PMID 20496096]
FLNA: Ser2152 [SIGNOR; PMID 16442073]
KSR2: Ser198 [SIGNOR; PMID 19560418]; Thr290 [SIGNOR; PMID 19560418]; Ser313 [SIGNOR; PMID 19560418]
NFATC2: Ser168 [SIGNOR; PMID 11030334]; Ser171 [SIGNOR; PMID 11030334]; Ser172 [SIGNOR; PMID 11030334]; Ser174 [SIGNOR; PMID 11030334]; Ser175 [SIGNOR; PMID 11030334]; Ser177 [SIGNOR; PMID 11030334]; Ser180 [SIGNOR; PMID 11030334]; Ser213 [SIGNOR; PMID 11030334]; Ser217 [SIGNOR; PMID 11030334]; Ser221 [SIGNOR; PMID 11030334]; Ser268 [SIGNOR; PMID 11030334]; Ser274 [SIGNOR; PMID 11030334]; Ser276 [SIGNOR; PMID 11030334]; Ser280 [SIGNOR; PMID 11030334]; Ser326 [SIGNOR; PMID 11030334]
PPP1R1A: Ser67 [SIGNOR; PMID 11278334]
TFEB: Ser142 [SIGNOR; PMID 26000950]; Ser211 [SIGNOR; PMID 26000950]